Relations of Homo sapiens ADRB2 in PhosphoSitePlus, through Pathway Commons

ADRB2 has its phosphorylation controlled by AKT1 [PMID 9461522, 11146000, 11809767, 12391272, 16280323, 21868357 and 5 more]; GRK2 [PMID 8662852, 10499588, 11040066, 14691047, 14722251, 16280323 and 19 more]; GRK3 [PMID 11040066, 14691047, 14722251, 16280323, 16331289, 16407241 and 16 more]; GRK5 [PMID 8662852, 10499588, 11040066, 14691047, 14722251, 16280323 and 19 more]; GRK6 [PMID 11040066, 14691047, 14722251, 16280323, 16331289, 16407241 and 16 more]; PRKACA [PMID 9461522, 11146000, 11809767, 12391272, 14722251, 16280323 and 13 more].
ADRB2 has its state changed by GRK2 [PMID 2871555, 7781920, 8120045, 8514797, 8662852, 8672451 and 26 more]; GRK3 [PMID 2871555, 7781920, 8120045, 8514797, 8672451, 11040066 and 23 more]; GRK5 [PMID 2871555, 7781920, 8120045, 8514797, 8662852, 8672451 and 26 more]; GRK6 [PMID 2871555, 7781920, 8120045, 8514797, 8672451, 11040066 and 23 more].